Reaction: D-proline (MNXM162989) + a PrdC protein with thiol/selenol residues (MNXM744040) = a PrdC protein with a selenide-sulfide bridge (MNXM743974) + 5-aminopentanoate (MNXM792)
Mass and charge balanced.
Compounds:
- D-proline (MNXM162989; chebi:57726), C5H9NO2, charge 0, SMILES O=C([O-])[C@H]1CCC[NH2+]1
- a PrdC protein with thiol/selenol residues (MNXM744040; metacycM:Reduced-PrdC-Proteins), C6H10N2O4SSe*4, charge 0, SMILES [*]N[C@@H](CS)C(=O)O[*][*]N[C@@H](C[SeH])C(=O)O[*]
- a PrdC protein with a selenide-sulfide bridge (MNXM743974; metacycM:Oxidized-PrdC-Proteins), C6H8N2O4SSe*4, charge 0, SMILES [*]N[C@H]1CS[Se]C[C@@H](C(=O)O[*])N[*][*]OC1=O
- 5-aminopentanoate (MNXM792; chebi:356010), C5H11NO2, charge 0, SMILES [NH3+]CCCCC(=O)[O-]

The same reaction in each source database:
- MetaCyc: 5-aminopentanoate + a PrdC protein with a selenide-sulfide bridge <= D-proline + a PrdC protein with thiol/selenol residues

Names: D-proline reductase
EC numbers: 1.21.4.1 (D-proline reductase)
Source identifiers: MetaCyc 1.21.4.1-RXN
MetaNetX MNXR152032
